MNXR105956: Amino Acid-Polyamine-Organocation (APC)

Reaction: L-histidine [side 1] + L-tyrosine [side 2] = L-histidine [side 2] + L-tyrosine [side 1]
Mass and charge balanced. Transport between compartments.
EC numbers: 2.A.3.8.15

The same reaction in each source database:
- BiGG r2047 (Amino Acid-Polyamine-Organocation (APC)): L-Histidine [cytosol] + L-Tyrosine [extracellular] = L-Tyrosine [cytosol] + L-Histidine [extracellular]
- VMH r2047: L-histidine [extracellular] + L-tyrosine [cytosol] => L-histidine [cytosol] + L-tyrosine [extracellular]
